TRIM67 (Homo sapiens): relations recorded in Comparative Toxicogenomics Database
This database curates links between chemicals and genes. Its gene-to-gene pairs are inferred by rule, often only because both genes are linked to the same chemical, so the cited papers may not show a direct effect.

TRIM67 has its state changed by AQP7 [PMID 11972053, 32406909]; AQP9 [PMID 11972053, 19341753, 32406909]; AS3MT [PMID 28537708, 32406909]; CTSL [PMID 23968587, 32406909]; GSTO1 [PMID 16930657, 32406909]; PNP [PMID 12928150, 19248796, 32406909]; SLCO1B1 [PMID 16479312, 32406909].
TRIM67 is affected by N(alpha)-methyl-L-tryptophan [PMID 31054353]; Resveratrol [PMID 23557933]; aristolochic acid A [PMID 33212167]; arsenite(3-) [PMID 23974009, 32406909]; benzo[a]pyrene [PMID 27901495]; bisphenol A [PMID 27685785, 33670352]; butanal [PMID 26079696]; cisplatin [PMID 27392435]; niclosamide [PMID 36318118].
TRIM67 is in a complex with G3BP1.